Candidate Homo sapiens genes, from OCR of the figure and alias matching: ATF4, TRIB3, TRPM8, TRPV2, TRPV1, NUPR1, BAD, GPR55, RHOA, ATF2
Candidate Mus musculus genes, from OCR of the figure and alias matching: Atf4, Trib3, Trpm8, Trpv2, Trpv1, Nupr1, Bad, Gpr55, Rhoa

Caption: Overview of the downstream activation and crosstalk of signalling pathways of cannabinoid and non-cannabinoid receptors. Activation of the cannabinoid receptors CB1 and CB2 (red arrows) via cannabinoids stimulate ERK1/2 signalling which activates p27 and p21 causing a decrease in cyclins D and E, cdc2 and cdk2 through an increase in pRb, leading to cell cycle arrest. Inhibition of the P13K pathway leads to a decrease in Akt which inhibits cell proliferation. Biosynthesis of ceramide takes place at the endoplasmic reticulum through a series of biochemical steps involving many enzymes which help to convert dihydroceramides (DhCers) into ceramide. An increase in ceramide level in turn increases the stress protein p8/Nupr1 and TRIB3 which activates upregulation of ATF4 and CHOP proteins. A decrease in Akt leads to a downregulation in mTORC1 signalling causing autophagy. Activation of TRPM8 (purple arrows) leads to an increase in ROS production which also induces ER stress. Stimulation of non-cannabinoid receptor GPR55 (blue arrows) through LPI via the subunit Gαq subunit stimulates the production of PLC to release Ca2+ and DAG which leads to the activation of MAPK/ERK signalling. This causes gene transcription by activation of transcription factors CREB and NF-κß. Gα12/13 subunit activates the RhoA/ROCK pathway which regulates PLC, actin cytoskeleton and p38/ATF2 activity. ATF2/p38 inhibits antiapoptotic proteins and enhances the interaction between Beclin-1 and Vps34 which is also inhibited by BCL-2 further enhancing ROS production by activation of the intrinsic apoptotic pathway (Velasco et al. , ).Created with BioRender.com. TRPV1,2 transient receptor potential cation channel subfamily V member 1,2, TRPM8 transient receptor potential cation channel subfamily members (melastatin) 8, GPR55 orphan G-protein coupled receptor 55, ROS reactive oxygen species, ER endoplasmic reticulum, p8 protein p8 (Nuclear Protein 1, NUPR1), CHOP CCAAT/-enhancer-binding protein homologous protein, ATF4 activating transcription factor 4, TRIB3 tribbles pseudokinase 3, Akt protein kinase B, mTORC1 mammalian target of rapamycin C1, p21 cyclin-dependent kinase inhibitor 1, p27 cyclin-dependent kinase inhibitor 1B, CDK cyclin-dependent kinase, pRb retinoblastoma protein; Nuclear factor-kappaß (NF-κß), LPI Lysophosphatidylinositol, DAG diacylglycerol, BAD BCL2-associated agonist of cell death, ROCK rho-associated protein kinase, PLC phospholipase C
Paper: Cannabinoids in the landscape of cancer. Nagina Mangal, et al. J Cancer Res Clin Oncol. 2021;147(9):2507-2534. PMC8310855, F3
Pathway figure: Cannabinoids in the landscape of cancer
